Biotransformation rule bt0069: 1,4-Dihydroxy-2-halobenzenoid -> 2-Halomaleylacetate (EAWAG-BBD)

Aerobic Likelihood: Neutral
EAWAG-BBD Reaction(s):
- 2,6-Dibromohydroquinone (Oc1cc(Br)c(O)c(Br)c1) + O2 + H2O => 2-Bromomaleylacetate ([O-]C(=O)CC(=O)\C=C(\Br)C([O-])=O) + H+ + 2H+,Br-; catalysed by 2,6-dichloro-p-hydroquinone 1,2-dioxygenase (EC 1.13.11.-); via [(2E,4E)-1,5-Dibromo-3-hydroxy-muconic semialdehyde]; reference: Xun L, Bohuslavek J, Cai M. Biochem Biophys Res Commun (1999) 266(2): 322-5.
- 2,6-Dichlorohydroquinone (DiCH) (Oc1cc(Cl)c(O)c(Cl)c1) + O2 + H2O => 2-Chloromaleylacetate ([O-]C(=O)CC(=O)\C=C(\Cl)C([O-])=O) + H+ + 2H+ + Cl-; catalysed by 2,6-dichloro-p-hydroquinone 1,2-dioxygenase (EC 1.13.11.-); via [(2E,4E)-1,5-Dichloro-3-hydroxy-muconic semialdehyde]; reference: Xun L, Bohuslavek J, Cai M. Biochem Biophys Res Commun (1999) 266(2): 322-5.
Comments:
This rule is part of the hydroquinone ring cleavage super rule.
Similarities:
bt0008: vic-Dihydroxybenzenoid --> extradiol ring cleavage